# torulene dioxygenase
EC 1.13.11.59
Class: Oxidoreductases > Acting on single donors with incorporation of molecular oxygen (oxygenases) > With incorporation of two atoms of oxygen
Systematic name: torulene:oxygen oxidoreductase
Also called: CAO-2; CarT

Reaction:
  torulene + O2 = 4'-apo-beta,psi-caroten-4'-al + 3-methylbut-2-enal

Reactions in KEGG:
  Torulene + Oxygen <=> 4'-Apo-beta,psi-caroten-4'-al + 3-Methyl-2-butenal (R09782)

Substrates:
  torulene; O2

Products:
  4'-apo-beta,psi-caroten-4'-al; 3-methylbut-2-enal

Pathways:
  Carotenoid biosynthesis (map00906)
  Metabolic pathways (map01100)
  Biosynthesis of secondary metabolites (map01110)

Comment:
  It is assumed that 3-methylbut-2-enal is formed. The enzyme cannot cleave the saturated 3',4'-bond of gamma-carotene which implies that a 3',4'-double bond is neccessary for this reaction.

Orthologs:
  torulene dioxygenase (carT, CAO-2, K17842)

History:
  EC 1.13.11.59 created 2011

References:
  Prado-Cabrero A et al. Identification and biochemical characterization of a novel carotenoid oxygenase: elucidation of the cleavage step in the Fusarium carotenoid pathway. Mol Microbiol 64:448-60 (2007) PMID:17493127
  Saelices L et al. Identification of the gene responsible for torulene cleavage in the Neurospora carotenoid pathway. Mol Genet Genomics 278:527-37 (2007) PMID:17610084
  Estrada AF et al. Novel apocarotenoid intermediates in Neurospora crassa mutants imply a new biosynthetic reaction sequence leading to neurosporaxanthin formation. Fungal Genet Biol 45:1497-505 (2008) PMID:18812228
